Simplified view of B
Adaptation in Bacillus cereus: From Stress to Disease. Catherine Duport, et al. Front Microbiol. 2016;7:1550. PMC5047918, FIGURE 2

A simplified view of B. cereus central metabolism. This schematic shows our current understanding of how glycolysis (blue), the PPP (purple), the fermentation pathways (red), the TCA cycle (green) and aerobic respiratory chain (brown) are interconnected in growing B. cereus cells. The fermentation end products are shown in bold. The electron transport in the respiratory chain goes through dehydrogenation of NADH, as a first step. Electrons are transferred from NADH to menaquinone pool (Q), which serves as an electron carrier, and then, the pathway goes through two main branches. The first is one in which electrons go through the bc complex, cytochrome c and cytochrome oxidase caa3, in turn. The second contains only quinol oxidases (cytochromes bd or aa3). In each branch, electrons are finally accepted by oxygen molecules. The transfer of electrons is coupled to the formation of a proton gradient across the membrane which is tapped by F1F0-ATPase to generate ATP from ADP and Pi. ROS are generated as by-product from this process. Ldh, lactate dehydrogenase; Pdh, pyruvate dehydrogenase; Pfl, pyruvate formate lyase; NDH, NADH:menaquinone reductase; SDH, succinate:menaquinone oxidoreductase; GDH, glycerol-3-P:menaquinone reductase.

Automatic matches of the figure's words to Homo sapiens gene names (unchecked): PTS, LDHA, LDHC, LDHB
